Pathway: chorismate biosynthesis
Organism: Desulfitobacterium hafniense (strain Y51)

Class: Metabolic intermediate biosynthesis

Sub-pathway: chorismate from D-erythrose 4-phosphate and phosphoenolpyruvate
Step 3 of 7: 3-dehydroquinate dehydratase, gene aroQ (DSY2378), UniProt Q24UX5, EC 4.2.1.10
  3-dehydroquinate = 3-dehydroshikimate + H2O [RHEA:21096]
  Function: Catalyzes a trans-dehydration via an enolate intermediate.
  Evidence for the pathway: by sequence model
Step 4 of 7: Shikimate dehydrogenase (NADP(+)), gene aroE (DSY2394), UniProt Q24UV9, EC 1.1.1.25
  shikimate + NADP(+) = 3-dehydroshikimate + NADPH + H(+) [RHEA:17737]
  Evidence for the pathway: by sequence model
Step 6 of 7: 3-phosphoshikimate 1-carboxyvinyltransferase, gene aroA (DSY2262), UniProt Q24V91, EC 2.5.1.19
  3-phosphoshikimate + phosphoenolpyruvate => 5-O-(1-carboxyvinyl)-3-phosphoshikimate + phosphate [RHEA:21256]
  Location: Cytoplasm
  Function: Catalyzes the transfer of the enolpyruvyl moiety of phosphoenolpyruvate (PEP) to the 5-hydroxyl of shikimate-3-phosphate (S3P) to produce enolpyruvyl shikimate-3-phosphate and inorganic phosphate.
  Evidence for the pathway: by sequence model
Step 7 of 7: Chorismate synthase, gene aroC (DSY2392), UniProt Q24UW1, EC 4.2.3.5
  5-O-(1-carboxyvinyl)-3-phosphoshikimate = chorismate + phosphate [RHEA:21020]
  Cofactors: FMNH2
  Evidence for the pathway: by sequence model
